Receptor: Pcdhb16
Organism: Mus musculus

Ligands in cell-cell communication lists:
1. Pcdhb16: listed by CellChatDB v2, ConnectomeDB2025; PCDH signalling; cell-cell contact; PMID 35253643, 32694982, 25171406